SHR regulon
Arabidopsis thaliana, ATRM (Arabidopsis Transcriptional Regulatory Map)

Regulator gene: AT4G37650, GRAS family transcription factor

Activated targets (4):
- MGP (AT1G03840), C2H2 and C2HC zinc fingers superfamily protein: PMID 17785527
- SCL3 (AT1G50420), scarecrow-like 3: PMID 17933900
- SCR (AT3G54220), GRAS family transcription factor: PMID 20410882, 11672520, 14623445, 17933900, 15454085, 17785527, 15125773, 15542499
- JKD (AT5G03150), C2H2-like zinc finger protein: PMID 17785527
